Organism: Candida glabrata (strain ATCC 2001 / BCRC 20586 / JCM 3761 / NBRC 0622 / NRRL Y-65 / CBS 138) (Yeast) (Nakaseomyces glabratus)

Member: Phosphatidylethanolamine N-methyltransferase, gene CHO2 (CAGL0E03201g), UniProt Q6FVB6, EC 2.1.1.17
  a 1,2-diacyl-sn-glycero-3-phosphoethanolamine + S-adenosyl-L-methionine = a 1,2-diacyl-sn-glycero-3-phospho-N-methylethanolamine + S-adenosyl-L-homocysteine + H(+) [RHEA:11164]
  Location: Endoplasmic reticulum membrane; Multi-pass membrane protein
  Evidence for the pathway: by sequence model

Pathway: phosphatidylcholine biosynthesis (phospholipid metabolism) in Candida glabrata (strain ATCC 2001 / BCRC 20586 / JCM 3761 / NBRC 0622 / NRRL Y-65 / CBS 138) (Yeast) (Nakaseomyces glabratus).
